2.7.8
Organism: Homo sapiens
Source: Almen2009, classes

Members (7):
- CDIPT, CEPT1, CHPT1, DPAGT1, GNPTAB, SGMS1, SGMS2